Pathway: pyridoxine 5'-phosphate biosynthesis
Organism: Aliivibrio salmonicida (strain LFI1238) (Vibrio salmonicida (strain LFI1238))

Class: Cofactor biosynthesis

Sub-pathway: pyridoxine 5'-phosphate from D-erythrose 4-phosphate
Step 1 of 5: D-erythrose-4-phosphate dehydrogenase, gene epd (VSAL_I0555), UniProt B6EMW1, EC 1.2.1.72
  D-erythrose 4-phosphate + NAD(+) + H2O = 4-phospho-D-erythronate + NADH + 2 H(+) [RHEA:12056]
  Location: Cytoplasm
  Evidence for the pathway: by sequence model
Step 2 of 5: Erythronate-4-phosphate dehydrogenase, gene pdxB (VSAL_I1072), UniProt B6EIW3, EC 1.1.1.290
  4-phospho-D-erythronate + NAD(+) = (R)-3-hydroxy-2-oxo-4-phosphooxybutanoate + NADH + H(+) [RHEA:18829]
  Location: Cytoplasm
  Evidence for the pathway: by sequence model
